tRNA-dihydrouridine(47) synthase [NAD(P)(+)]
Rhea reaction RHEA:53364

Enzyme classification: EC 1.3.1.89, tRNA-dihydrouridine(47) synthase [NAD(P)(+)]
Equation: 5,6-dihydrouridine(47) in tRNA + NAD(+) = uridine(47) in tRNA + NADH + H(+)
Left side:
- 5,6-dihydrouridine(47) in tRNA: GENERIC:13539; reactive part 5,6-dihydrouridine 5'-phosphate residue (CHEBI:74443, position 47)
- NAD(+) [NAD(1−)]: CHEBI:57540; formula C21H26N7O14P2, charge -1; SMILES NC(=O)c1ccc[n+]([C@@H]2O[C@H](COP(=O)([O-])OP(=O)([O-])OC[C@H]3O[C@@H](n4cnc5c(N)ncnc54)[C@H](O)[C@@H]3O)[C@@H](O)[C@H]2O)c1
Right side:
- uridine(47) in tRNA: GENERIC:13540; reactive part UMP residue (CHEBI:65315, position 47)
- NADH [NADH(2−)]: CHEBI:57945; formula C21H27N7O14P2, charge -2; SMILES NC(=O)C1=CN([C@@H]2O[C@H](COP(=O)([O-])OP(=O)([O-])OC[C@H]3O[C@@H](n4cnc5c(N)ncnc54)[C@H](O)[C@@H]3O)[C@@H](O)[C@H]2O)C=CC1
- H(+) [hydron]: CHEBI:15378; formula H, charge 1; SMILES [H+]
Reaction SMILES (left to right): *O[C@H]1[C@@H](O)[C@H](N2CCC(=O)NC2=O)O[C@@H]1COP(*)(=O)[O-].NC(=O)C1=CC=C[N+]([C@@H]2O[C@H](COP(=O)([O-])OP(=O)([O-])OC[C@H]3O[C@@H](N4C=NC5=C4N=CN=C5N)[C@H](O)[C@@H]3O)[C@@H](O)[C@H]2O)=C1>>*O[C@H]1[C@@H](O)[C@H](N2C=CC(=O)NC2=O)O[C@@H]1COP(*)(=O)[O-].NC(=O)C1=CN([C@@H]2O[C@H](COP(=O)([O-])OP(=O)([O-])OC[C@H]3O[C@@H](N4C=NC5=C4N=CN=C5N)[C@H](O)[C@@H]3O)[C@@H](O)[C@H]2O)C=CC1.[H+]
Status: approved, chemically balanced.
Gene Ontology function: GO:0017150 tRNA dihydrouridine synthase activity
Cross-references: MetaCyc RXN-12457
Specific form of: a 5,6-dihydrouridine in tRNA + NAD(+) = a uridine in tRNA + NADH + H(+) (RHEA:54452)

Enzymes curated in Swiss-Prot (41 proteins, 41 organisms):
- Saccharomyces cerevisiae (strain ATCC 204508 / S288c) (Baker's yeast): DUS3, tRNA-dihydrouridine(47) synthase [NAD(P)(+)] (Q06053; physiological direction right-to-left; experimental; PMID:12003496)
- Arabidopsis thaliana (Mouse-ear cress): At4g38890, tRNA-dihydrouridine(47) synthase [NAD(P)(+)]-like (Q9T0J6; physiological direction right-to-left; by similarity)
- Aspergillus clavatus (strain ATCC 1007 / CBS 513.65 / DSM 816 / NCTC 3887 / NRRL 1 / QM 1276 / 107): dus3, tRNA-dihydrouridine(47) synthase [NAD(P)(+)] (A1CNY3; physiological direction right-to-left; by similarity)
- Aspergillus fischeri (strain ATCC 1020 / DSM 3700 / CBS 544.65 / FGSC A1164 / JCM 1740 / NRRL 181 / WB 181) (Neosartorya fischeri): dus3, tRNA-dihydrouridine(47) synthase [NAD(P)(+)] (A1D1U0; physiological direction right-to-left; by similarity)
- Aspergillus fumigatus (strain ATCC MYA-4609 / CBS 101355 / FGSC A1100 / Af293) (Neosartorya fumigata): dus3, tRNA-dihydrouridine(47) synthase [NAD(P)(+)] (Q4WRX4; physiological direction right-to-left; by similarity)
- Aspergillus nidulans (strain FGSC A4 / ATCC 38163 / CBS 112.46 / NRRL 194 / M139) (Emericella nidulans): dus3, tRNA-dihydrouridine(47) synthase [NAD(P)(+)] (Q5BF62; physiological direction right-to-left; by similarity)
- Aspergillus niger (strain ATCC MYA-4892 / CBS 513.88 / FGSC A1513): dus3, tRNA-dihydrouridine(47) synthase [NAD(P)(+)] (A2QAU6; physiological direction right-to-left; by similarity)
- Aspergillus oryzae (strain ATCC 42149 / RIB 40) (Yellow koji mold): dus3, tRNA-dihydrouridine(47) synthase [NAD(P)(+)] (Q2UL89; physiological direction right-to-left; by similarity)
- Aspergillus terreus (strain NIH 2624 / FGSC A1156): dus3, tRNA-dihydrouridine(47) synthase [NAD(P)(+)] (Q0CZL3; physiological direction right-to-left; by similarity)
- Botrytis cinerea (strain B05.10) (Noble rot fungus) (Botryotinia fuckeliana): dus3, tRNA-dihydrouridine(47) synthase [NAD(P)(+)] (A6RMI1; physiological direction right-to-left; by similarity)
- Candida albicans (strain SC5314 / ATCC MYA-2876) (Yeast): DUS3, tRNA-dihydrouridine(47) synthase [NAD(P)(+)] (Q5ALL3; physiological direction right-to-left; by similarity)
- Candida glabrata (strain ATCC 2001 / BCRC 20586 / JCM 3761 / NBRC 0622 / NRRL Y-65 / CBS 138) (Yeast) (Nakaseomyces glabratus): DUS3, tRNA-dihydrouridine(47) synthase [NAD(P)(+)] (Q6FJ14; physiological direction right-to-left; by similarity)
- Chaetomium globosum (strain ATCC 6205 / CBS 148.51 / DSM 1962 / NBRC 6347 / NRRL 1970) (Soil fungus): DUS3, tRNA-dihydrouridine(47) synthase [NAD(P)(+)] (Q2HDP2; physiological direction right-to-left; by similarity)
- Coccidioides immitis (strain RS) (Valley fever fungus): DUS3, tRNA-dihydrouridine(47) synthase [NAD(P)(+)] (Q1E2F4; physiological direction right-to-left; by similarity)
- Coprinopsis cinerea (strain Okayama-7 / 130 / ATCC MYA-4618 / FGSC 9003) (Inky cap fungus) (Hormographiella aspergillata): DUS3, tRNA-dihydrouridine(47) synthase [NAD(P)(+)] (A8NZY7; physiological direction right-to-left; by similarity)
- Cryptococcus deneoformans (strain B-3501A) (Cryptococcus neoformans var. neoformans serotype D): DUS3, tRNA-dihydrouridine(47) synthase [NAD(P)(+)] (P0CN29; physiological direction right-to-left; by similarity)
- Cryptococcus deneoformans (strain JEC21 / ATCC MYA-565) (Cryptococcus neoformans var. neoformans serotype D): DUS3, tRNA-dihydrouridine(47) synthase [NAD(P)(+)] (P0CN28; physiological direction right-to-left; by similarity)
- Debaryomyces hansenii (strain ATCC 36239 / CBS 767 / BCRC 21394 / JCM 1990 / NBRC 0083 / IGC 2968) (Yeast) (Torulaspora hansenii): DUS3, tRNA-dihydrouridine(47) synthase [NAD(P)(+)] (Q6BS64; physiological direction right-to-left; by similarity)
- Dictyostelium discoideum (Social amoeba): dus3l, tRNA-dihydrouridine(47) synthase [NAD(P)(+)]-like (Q54CU9; physiological direction right-to-left; by similarity)
- Eremothecium gossypii (strain ATCC 10895 / CBS 109.51 / FGSC 9923 / NRRL Y-1056) (Yeast) (Ashbya gossypii): DUS3, tRNA-dihydrouridine(47) synthase [NAD(P)(+)] (Q757E3; physiological direction right-to-left; by similarity)
- Histoplasma mississippiense (Darling's disease fungus): DUS3, tRNA-dihydrouridine(47) synthase [NAD(P)(+)] (A6QYC6; physiological direction right-to-left; by similarity)
- Homo sapiens (Human): DUS3L, tRNA-dihydrouridine(47) synthase [NAD(P)(+)]-like (Q96G46; physiological direction right-to-left; by similarity)
- Kluyveromyces lactis (strain ATCC 8585 / CBS 2359 / DSM 70799 / NBRC 1267 / NRRL Y-1140 / WM37) (Yeast) (Candida sphaerica): DUS3, tRNA-dihydrouridine(47) synthase [NAD(P)(+)] (Q6CWM0; physiological direction right-to-left; by similarity)
- Lodderomyces elongisporus (strain ATCC 11503 / CBS 2605 / JCM 1781 / NBRC 1676 / NRRL YB-4239) (Yeast) (Saccharomyces elongisporus): DUS3, tRNA-dihydrouridine(47) synthase [NAD(P)(+)] (A5DTS1; physiological direction right-to-left; by similarity)
- Malassezia globosa (strain ATCC MYA-4612 / CBS 7966) (Dandruff-associated fungus): DUS3, tRNA-dihydrouridine(47) synthase [NAD(P)(+)] (A8PTG4; physiological direction right-to-left; by similarity)
- Meyerozyma guilliermondii (strain ATCC 6260 / CBS 566 / DSM 6381 / JCM 1539 / NBRC 10279 / NRRL Y-324) (Yeast) (Candida guilliermondii): DUS3, tRNA-dihydrouridine(47) synthase [NAD(P)(+)] (A5DBS1; physiological direction right-to-left; by similarity)
- Mus musculus (Mouse): Dus3l, tRNA-dihydrouridine(47) synthase [NAD(P)(+)]-like (Q91XI1; physiological direction right-to-left; by similarity)
- Mycosarcoma maydis (Corn smut fungus) (Ustilago maydis): DUS3, tRNA-dihydrouridine(47) synthase [NAD(P)(+)] (Q4P1U2; physiological direction right-to-left; by similarity)
- Neurospora crassa (strain ATCC 24698 / 74-OR23-1A / CBS 708.71 / DSM 1257 / FGSC 987): dus-3, tRNA-dihydrouridine(47) synthase [NAD(P)(+)] (Q7SG01; physiological direction right-to-left; by similarity)
- Oryza sativa subsp. japonica (Rice): Os04g0117600, tRNA-dihydrouridine(47) synthase [NAD(P)(+)]-like (Q7XT07; physiological direction right-to-left; by similarity)
- Parastagonospora nodorum (strain SN15 / ATCC MYA-4574 / FGSC 10173) (Glume blotch fungus) (Phaeosphaeria nodorum): DUS3, tRNA-dihydrouridine(47) synthase [NAD(P)(+)] (Q0U9D6; physiological direction right-to-left; by similarity)
- Pyricularia oryzae (strain 70-15 / ATCC MYA-4617 / FGSC 8958) (Rice blast fungus) (Magnaporthe oryzae): DUS3, tRNA-dihydrouridine(47) synthase [NAD(P)(+)] (A4RLF4; physiological direction right-to-left; by similarity)
- Rattus norvegicus (Rat): Dus3l, tRNA-dihydrouridine(47) synthase [NAD(P)(+)]-like (Q3KRC5; physiological direction right-to-left; by similarity)
- Saccharomyces cerevisiae (strain YJM789) (Baker's yeast): DUS3, tRNA-dihydrouridine(47) synthase [NAD(P)(+)] (A7A1S5; physiological direction right-to-left; by similarity)
- Scheffersomyces stipitis (strain ATCC 58785 / CBS 6054 / NBRC 10063 / NRRL Y-11545) (Yeast) (Pichia stipitis): DUS3, tRNA-dihydrouridine(47) synthase [NAD(P)(+)] (A3LUK5; physiological direction right-to-left; by similarity)
- Schizosaccharomyces pombe (strain 972 / ATCC 24843) (Fission yeast): dus3, tRNA-dihydrouridine(47) synthase [NAD(P)(+)] (Q9UTH9; physiological direction right-to-left; by similarity)
- Sclerotinia sclerotiorum (strain ATCC 18683 / 1980 / Ss-1) (White mold) (Whetzelinia sclerotiorum): dus3, tRNA-dihydrouridine(47) synthase [NAD(P)(+)] (A7EKL8; physiological direction right-to-left; by similarity)
- Vanderwaltozyma polyspora (strain ATCC 22028 / DSM 70294 / BCRC 21397 / CBS 2163 / NBRC 10782 / NRRL Y-8283 / UCD 57-17) (Kluyveromyces polysporus): DUS3, tRNA-dihydrouridine(47) synthase [NAD(P)(+)] (A7TQ73; physiological direction right-to-left; by similarity)
- Xenopus laevis (African clawed frog): dus3l, tRNA-dihydrouridine(47) synthase [NAD(P)(+)]-like (Q7ZWS1; physiological direction right-to-left; by similarity)
- Xenopus tropicalis (Western clawed frog) (Silurana tropicalis): dus3l, tRNA-dihydrouridine(47) synthase [NAD(P)(+)]-like (Q28BT8; physiological direction right-to-left; by similarity)
- Yarrowia lipolytica (strain CLIB 122 / E 150) (Yeast) (Candida lipolytica): DUS3, tRNA-dihydrouridine(47) synthase [NAD(P)(+)] (Q6C4K3; physiological direction right-to-left; by similarity)

Literature: PMID:12003496, PMID:14970222
